Reaction catalysed:
- (S)-reticuline + S-adenosyl-L-methionine = (S)-laudanine + S-adenosyl-L-homocysteine + H(+)
- (R)-reticuline + S-adenosyl-L-methionine = (R)-laudanine + S-adenosyl-L-homocysteine + H(+)
Rhea reactions: (S)-reticuline + S-adenosyl-L-methionine = (S)-laudanine + S-adenosyl-L-homocysteine + H(+) (RHEA:10444); (R)-reticuline + S-adenosyl-L-methionine = (R)-laudanine + S-adenosyl-L-homocysteine + H(+) (RHEA:38907)

Swiss-Prot proteins (1 in 1 organisms):
- Papaver somniferum (Opium poppy): 7OMT (Q6WUC2)

This is EC 2.1.1.291, (R,S)-reticuline 7-O-methyltransferase.
Class: Transferases (EC 2.-.-.-) > Transferring one-carbon groups (EC 2.1.-.-) > Methyltransferases (EC 2.1.1.-)
Comments:
- The enzyme from the plant Papaver somniferum (opium poppy) methylates (S)- and (R)-reticuline with equal efficiency and is involved in the biosynthesis of tetrahydrobenzylisoquinoline alkaloids.
